Gene list: KEGG_GLYCINE_SERINE_AND_THREONINE_METABOLISM
Species: Arabidopsis thaliana
Database: PlantGSEA
Description: Glycine, serine and threonine metabolism

Serine is derived from 3-phospho-D-glycerate, an intermediate of glycolysis [MD:M00030], and glycine is derived from serine [MD:M00031]. Threonine is an essential amino acid, which animals cannot synthesize. In bacteria and plants, threonine is derived from aspartate [MD:M00025].
Authors: Liming Lai and Xijin Ge
Collection: KEGG

Genes (44):
PSP, TSA1, THA1, AT2G42490, AT4G29890, ALDH10A9, AT1G11860, AT1G14810, AT2G17630, MTO2, SHM4, AT1G72810, mtLPD2, HSK, AT3G19480, GLDP1, OMR1, SHM6, AGT, AK-HSDH I, ALDH10A8, TSBtype2, GLDP2, PSAT, SHM1,
AK-HSDH II, mtLPD1, LPD1, AT5G28237, AK3, SR, SHM3, EDA9, AT4G16155, TSB1, SHM7, PGDH, THA2, AK-LYS1, EDA36, AGT2, CARAB-AK-LYS, AT4G02610, TSB2
